MNXR198966: Formate Dehydrogenase (menaquinone-8) (periplasm)

Reaction: PMF [side 1] + Menaquinol 8 [side 2] + CO2 [side 2] = PMF [side 2] + MK-8 [side 2] + H(+) [side 2] + formate [side 1]
Mass and charge balanced. Transport between compartments.
Compounds:
- PMF (MNXM01; mnx:PMF), H, charge 1, SMILES [H+]
- Menaquinol 8 (MNXM1368769; biggM:mql8), C51H74O2, charge 0, SMILES CC(C)=CCCC(C)=CCCC(C)=CCCC(C)=CCCC(C)=CCCC(C)=CCCC(C)=CCCC(C)=CCC1=C(O)C2=C(C=CC=C2)C(O)=C1C
- CO2 (MNXM13; chebi:16526), CO2, charge 0, SMILES O=C=O
- MK-8 (MNXM1370053; chebi:205208), C51H72O2, charge 0, SMILES CC(C)=CCCC(C)=CCCC(C)=CCCC(C)=CCCC(C)=CCCC(C)=CCCC(C)=CCCC(C)=CCC1=C(C)C(=O)C2=C(C=CC=C2)C1=O
- H(+) (MNXM1; mnx:PROTON), H, charge 1, SMILES [H+]
- formate (MNXM39; chebi:15740), CHO2, charge -1, SMILES [H]C(=O)[O-]
EC numbers: 1.2.2.1 (formate dehydrogenase (cytochrome))

The same reaction in each source database:
- BiGG FDH5pp_1 (Formate Dehydrogenase (menaquinone-8) (periplasm)): CO2 CO2 [cytosol] + Menaquinol 8 [cytosol] + H+ [periplasm] = 2 H+ [cytosol] + Menaquinone 8 [cytosol] + Formate [periplasm]
